# Acetohexamide Drug Metabolism Action Pathway (SMP0142871, PW144539)

Organism: Homo sapiens
Category: Metabolite Pathway / Drug Action

## Compounds and other labels in the diagram
Acetohexamide